Increase, Lipid peroxidation leads to Increase, Cytochrome c release
Key event relationship 3837, AOP-Wiki
Upstream event: Increase, Lipid peroxidation
Downstream event: Increase, Cytochrome c release

Part of:
- ROS formation leading to growth inhibition modulated by the Keap1–Nrf2 antioxidant response (AOP 647)